Text mining of the figure suggests these Homo sapiens genes: EGF, EGFR, MTOR, CDK4

Caption: Growth factors, such as vascular endothelial growth factor (VEGF), epidermal growth factor (EGF) and fibroblast growth factor (FGF) bind receptor tyrosine kinases (RTKs) on the cell surface. This initiates intracellular signaling via the P13K/Akt/mTOR and Raf/Mek/ERK pathways, which promotes cell cycle progression within the cell nucleus. Cell cycle progression is activated by cyclins binding to cyclin-dependent kinases and inhibited by a number of proteins, including p16, p21, p27, p57, as well as p53, which acts by upregulating p21. Pituitary tumour transforming gene (PTTG) is an oncogene involved in multiple cellular processes, including induction of growth factors VEGF and FGF; downregulation of cell cycle inhibitors, such as p21; and modulation of cell cycle progression. Targeted therapies have been developed, which interrupt the cellular signaling pathway at different points and act to downregulate cellular differentiation and proliferation in cancer.
Paper: Exploring the Role of Novel Medical Therapies for Aggressive Pituitary Tumors: A Review of the Literature—“Are We There Yet?”. Lydia S. Lamb, et al. Cancers (Basel). 2020 Feb;12(2):308. PMC7072681, F1
Pathway figure: Growth factors, such as vascular endothelial growth factor (VEGF), epidermal growth factor (EGF) and fibroblast growth factor (FGF) bind receptor tyrosine kinases (RTKs) on the cell surface
